Compound: Cyperene
KEGG compound C17505
Also called: (-)-Cyperene

Properties:
Formula: C15H24
Exact mass: 204.1878
Mol weight: 204.35

Classification:
Lipids > PR  Prenol lipids > PR01 Isoprenoids > PR0103 C15 isoprenoids (sesquiterpenes) > PR010345 Patchoulane sesquiterpenoids

Cross-references:
CAS: 2387-78-2
PubChem: 96023851
ChEBI: 81141
KNApSAcK: C00021283
NIKKAJI: J15.096G
